# Mitogen-activated protein kinase kinase kinase 7 (MAP3K7, UniProt O43318)

Organism: Homo sapiens
EC: 2.7.11.25

## Regulation
Mitogen-activated protein kinase kinase kinase 7 activates (+) Mitogen-activated protein kinase 14
TNF receptor-associated factor 6 activates (+) Mitogen-activated protein kinase kinase kinase 7
Mitogen-activated protein kinase kinase kinase 7 activates (+) Mitogen-activated protein kinase kinase kinase 14
TNF receptor-associated factor 6 activates (+) [Mitogen-activated protein kinase kinase kinase 7:TAB Complex]
[Mitogen-activated protein kinase kinase kinase 7:TAB Complex] activates (+) Mitogen-activated protein kinase kinase kinase 14
[Mitogen-activated protein kinase kinase kinase 7:TAB Complex] activates (+) Dual specificity mitogen-activated protein kinase kinase 4 and Phosphate
Mitogen-activated protein kinase kinase kinase 7 activates (+) Dual specificity mitogen-activated protein kinase kinase 4 + Phosphate
TGF-beta receptor type-1 activates (+) Mitogen-activated protein kinase kinase kinase 7
Mitogen-activated protein kinase kinase kinase 7 activates (+) Dual specificity mitogen-activated protein kinase kinase 6

## Function
Serine/threonine kinase which acts as an essential component of the MAP kinase signal transduction pathway. Plays an important role in the cascades of cellular responses evoked by changes in the environment. Mediates signal transduction of TRAF6, various cytokines including interleukin-1 (IL-1), transforming growth factor-beta (TGFB), TGFB-related factors like BMP2 and BMP4, toll-like receptors (TLR), tumor necrosis factor receptor CD40 and B-cell receptor (BCR). Ceramides are also able to activate MAP3K7/TAK1. Once activated, acts as an upstream activator of the MKK/JNK signal transduction cascade and the p38 MAPK signal transduction cascade through the phosphorylation and activation of several MAP kinase kinases like MAP2K1/MEK1, MAP2K3/MKK3, MAP2K6/MKK6 and MAP2K7/MKK7. These MAP2Ks in turn activate p38 MAPKs, c-jun N-terminal kinases (JNKs) and I-kappa-B kinase complex (IKK). Both p38 MAPK and JNK pathways control the transcription factors activator protein-1 (AP-1), while nuclear factor-kappa B is activated by IKK. MAP3K7 activates also IKBKB and MAPK8/JNK1 in response to TRAF6 signaling and mediates BMP2-induced apoptosis. In osmotic stress signaling, plays a major role in the activation of MAPK8/JNK1, but not that of NF-kappa-B. Promotes TRIM5 capsid-specific restriction activity.